Organism: Homo sapiens

Regulation collected from pathway and interaction resources:
1. ERBIN (Erbin) acts on [this gene product] [ELM, HINT, HPRD, InnateDB, Lit-BM-17, PDZBase; PMID 11821434, 22087225, 22889411, 24550280, 15123239]
2. TJP1 (Tight junction protein 1) activates [this gene product] [HPRD, SIGNOR; PMID 15456900]
3. TJP2 (Tight junction protein 2) inhibits [this gene product] [SIGNOR; PMID 15456900]
4. TAL1 (T-cell acute lymphocytic leukemia protein 1) induces transcription of [this gene product] [ENCODE-proximal, HTRI, HTRIdb, DoRothEA confidence D; PMID 20028976]
5. Binding partners, no direction known: CDH15 [HPRD, Lit-BM-17; PMID 11058098]

Intercellular roles and location: intracellular

Target: ARVCF
Identifier: O00192
Protein name: Splicing regulator ARVCF